ML-265
Mus musculus, Comparative Toxicogenomics Database, MeSH C000711471

Interactions in context:
- ML-265 inhibits the reaction [Lipopolysaccharides results in increased cleavage of CASP3 protein] (PMID 38218310)
- ML-265 inhibits the reaction [Lipopolysaccharides results in increased expression of GSDMD protein] (PMID 38218310)
- ML-265 inhibits the reaction [Lipopolysaccharides results in increased expression of IL1B protein] (PMID 38218310)
- ML-265 inhibits the reaction [Lipopolysaccharides results in increased expression of NLRP3 protein] (PMID 38218310)
- ML-265 inhibits the reaction [Lipopolysaccharides results in increased phosphorylation of and affects the localization of PKM protein] (PMID 38218310)

Effects on cell and tissue processes:
- ML-265 inhibits the reaction [Lipopolysaccharides results in increased positive regulation of apoptotic process], in Lung, Endothelial Cells, Cells, Cultured (PMID 38218310)
- ML-265 inhibits the reaction [Lipopolysaccharides results in increased positive regulation of pyroptosis], in Lung, Endothelial Cells, Cells, Cultured (PMID 38218310)
